# LGR5
Organism: Homo sapiens
Protein name: Leucine-rich repeat-containing G protein-coupled receptor 5

Ligands in cell-cell communication lists:
- RSPO1 (R-spondin-1): listed by Baccin 2019 (via LIANA), CellPhoneDB (via LIANA), CellPhoneDB v5, CellTalkDB, Cellinker (via LIANA), ConnectomeDB2025, EMBRACE (via LIANA), Guide to Pharmacology (via LIANA), HPMR (via LIANA), ICELLNET v2, LIANA consensus, LRdb, NicheNet v1, NicheNet v2, OmniPath ligrecextra, Ramilowski 2015, connectomeDB2020, iTALK; Signaling by R-spondin; ligand-receptor; Wnt pathway; secreted ligand; literature supported; stimulation; PMID 21693646, 21727895, 23809763, 24349440, 23756651
- RSPO2 (R-spondin-2): listed by Baccin 2019 (via LIANA), CellPhoneDB (via LIANA), CellPhoneDB v5, CellTalkDB, Cellinker (via LIANA), ConnectomeDB2025, EMBRACE (via LIANA), Guide to Pharmacology (via LIANA), ICELLNET v2, LIANA consensus, LRdb, NicheNet v1, NicheNet v2, OmniPath ligrecextra, Ramilowski 2015, connectomeDB2020, iTALK; Signaling by R-spondin; ligand-receptor; Wnt pathway; secreted ligand; literature supported; stimulation; PMID 24532711, 21693646, 21727895, 29769720
- RSPO3 (R-spondin-3): listed by Baccin 2019 (via LIANA), CellPhoneDB (via LIANA), CellPhoneDB v5, CellTalkDB, Cellinker (via LIANA), ConnectomeDB2025, EMBRACE (via LIANA), Guide to Pharmacology (via LIANA), ICELLNET v2, LIANA consensus, LRdb, NicheNet v1, NicheNet v2, OmniPath ligrecextra, Ramilowski 2015, connectomeDB2020, iTALK; Signaling by R-spondin; ligand-receptor; Wnt pathway; secreted ligand; literature supported; stimulation; PMID 24532711, 21693646, 21727895, 21693640, 29769720, 29405118
- RSPO4 (R-spondin-4): listed by Baccin 2019 (via LIANA), CellPhoneDB (via LIANA), CellPhoneDB v5, CellTalkDB, Cellinker (via LIANA), ConnectomeDB2025, Guide to Pharmacology (via LIANA), ICELLNET v2, LRdb, NicheNet v1, NicheNet v2, OmniPath ligrecextra, Ramilowski 2015, connectomeDB2020, iTALK; Signaling by R-spondin; ligand-receptor; Wnt pathway; secreted ligand; literature supported; stimulation; PMID 24532711, 21693646, 21727895
- WNT3A (Protein Wnt-3a): listed by CellTalkDB, ConnectomeDB2025, LIANA consensus; PMID 22473993
- 24-Epibrassinolide: listed by MetaLinksDB; metabolite binding; score 360
- ADP: listed by MetaLinksDB; metabolite binding; score 360
- Adenosine triphosphate: listed by MetaLinksDB; metabolite binding; score 413
- Glycerol: listed by MetaLinksDB; metabolite binding; score 224
- L-Fucose: listed by MetaLinksDB; metabolite binding; score 345
- PG(16:0/18:0): listed by MetaLinksDB; metabolite binding; score 370
- Polyethylene glycol: listed by MetaLinksDB; metabolite binding; score 413
- Sodium: listed by MetaLinksDB; metabolite binding; score 286